Tec-Campos2020 - Azotobacter vinelandii DJ metabolism (BioModels MODEL2204190001): Transport reactions (part 1 of 8)
Organism: Azotobacter vinelandii
802 reactions and 449 genes.

1. Glyceraldehyde transport via diffusion (extracellular to periplasm) (GLYALDtex)
   D-Glyceraldehyde [extracellular space] <=> D-Glyceraldehyde [periplasm]
   Genes: Avin_09190 or Avin_16650 or Avin_22010 or Avin_26940 or Avin_27200 or Avin_33610 or Avin_41140 or Avin_50210 or Avin_50270 or Avin_51360 or Avin_10930 or Avin_51430 or Avin_51630

2. Glyceraldehyde facilitated diffusion (periplasm) (GLYALDtpp)
   D-Glyceraldehyde [periplasm] <=> D-Glyceraldehyde [cytosol]
   Genes: Avin_45700

3. Glycine betaine transport via diffusion (extracellular to periplasm) (GLYBtex)
   Glycine betaine [extracellular space] <=> Glycine betaine [periplasm]
   Genes: Avin_09190 or Avin_16650 or Avin_22010 or Avin_26940 or Avin_27200 or Avin_33610 or Avin_41140 or Avin_50210 or Avin_50270 or Avin_51360 or Avin_10930 or Avin_51430 or Avin_51630

4. Glycine betaine transport via ABC system (periplasm) (GLYBabcpp)
   ATP [cytosol] + H2O [cytosol] + Glycine betaine [periplasm] => H+ [cytosol] + Glycine betaine [cytosol] + ADP [cytosol] + Phosphate [cytosol]
   Genes: Avin_50610

5. Glycine betaine transport via proton symport (periplasm) (GLYBt2pp)
   H+ [periplasm] + Glycine betaine [periplasm] => H+ [cytosol] + Glycine betaine [cytosol]
   Genes: Avin_18040 or Avin_26820 or Avin_46710 or Avin_50610 or Avin_28840

6. Glycerol-3-phosphate transport via diffusion (extracellular to periplasm) (GLYC3Ptex)
   Glycerol 3-phosphate [extracellular space] <=> Glycerol 3-phosphate [periplasm]
   Genes: Avin_09190 or Avin_16650 or Avin_22010 or Avin_26940 or Avin_27200 or Avin_33610 or Avin_41140 or Avin_50210 or Avin_50270 or Avin_51360 or Avin_10930 or Avin_51430 or Avin_51630

7. Glycerol-3-phosphate : phosphate antiporter (periplasm) (GLYC3Pt6pp)
   Phosphate [cytosol] + Glycerol 3-phosphate [periplasm] => Glycerol 3-phosphate [cytosol] + Phosphate [periplasm]

8. Sn-Glycerol 3-phosphate transport via ABC system (periplasm) (GLYC3Pabcpp), EC 3.6.3.20
   ATP [cytosol] + H2O [cytosol] + Glycerol 3-phosphate [periplasm] => H+ [cytosol] + Glycerol 3-phosphate [cytosol] + ADP [cytosol] + Phosphate [cytosol]
   Genes: (Avin_08090 or Avin_22550 or Avin_31130 or Avin_44540 or Avin_27370) and (Avin_21350 or Avin_29280 or Avin_27400)

9. Glycolate transport via diffusion (extracellular to periplasm) (GLYCLTtex)
   Glycolate [extracellular space] <=> Glycolate [periplasm]
   Genes: (Avin_47270 and Avin_26020) or (Avin_47260 and Avin_29750 and Avin_47280)

10. Glycolate transport via sodium symport (periplasm) (GLYCLTt4pp)
   Sodium [periplasm] + Glycolate [periplasm] => Glycolate [cytosol] + Sodium [cytosol]
   Genes: Avin_25230 or Avin_35030

11. Glycolate transport via proton symport, reversible (periplasm) (GLYCLTt2rpp)
   H+ [periplasm] + Glycolate [periplasm] <=> H+ [cytosol] + Glycolate [cytosol]
   Genes: Avin_43070 or Avin_43260

12. GTP transport via diffusion (extracellular to periplasm) (GTPtex)
   GTP [extracellular space] <=> GTP [periplasm]
   Genes: Avin_09190 or Avin_16650 or Avin_22010 or Avin_26940 or Avin_27200 or Avin_33610 or Avin_41140 or Avin_50210 or Avin_50270 or Avin_51360 or Avin_10930 or Avin_51430 or Avin_51630

13. Guanine transport via diffusion (extracellular to periplasm) (GUAtex)
   Guanine [extracellular space] <=> Guanine [periplasm]
   Genes: Avin_17440

14. Guanine transport in via proton symport (periplasm) (GUAt2pp)
   H+ [periplasm] + Guanine [periplasm] => H+ [cytosol] + Guanine [cytosol]
   Genes: Avin_07810 or Avin_29700

15. Proton transport via diffusion (extracellular to periplasm) (Htex)
   H+ [extracellular space] <=> H+ [periplasm]
   Genes: Avin_09190 or Avin_16650 or Avin_22010 or Avin_26940 or Avin_27200 or Avin_33610 or Avin_41140 or Avin_50210 or Avin_50270 or Avin_51360 or Avin_10930 or Avin_51430 or Avin_51630

16. Hydrogen transport via diffusion (extracellular to periplasm) (H2tex)
   Hydrogen [extracellular space] <=> Hydrogen [periplasm]
   Genes: Avin_09190 or Avin_16650 or Avin_22010 or Avin_26940 or Avin_27200 or Avin_33610 or Avin_41140 or Avin_50210 or Avin_50270 or Avin_51360 or Avin_10930 or Avin_51430 or Avin_51630

17. Hydrogen transport diffusion (periplasm) (H2tpp)
   Hydrogen [periplasm] <=> Hydrogen [cytosol]

18. Hydrogenase (menaquinone8: 2 protons) (periplasm) (HYD2pp)
   2 H+ [cytosol] + Menaquinone 8 [cytosol] + Hydrogen [cytosol] => 2 H+ [periplasm] + Menaquinol 8 [cytosol]
   Genes: Avin_50560 and Avin_50580 and Avin_50570 and Avin_50590

19. Trimethylamine N-oxide reductase (menaquinol 8) (periplasm) (TMAOR1pp)
   H+ [periplasm] + Trimethylamine N-oxide [periplasm] + Menaquinol 8 [cytosol] => H2O [periplasm] + Trimethylamine [periplasm] + Menaquinone 8 [cytosol]
   Genes: Avin_21940

20. Formate Dehydrogenase (menaquinone-8) (periplasm) (FDH5pp)
   2 H+ [cytosol] + Formate [periplasm] + Menaquinone 8 [cytosol] => H+ [periplasm] + CO2 [periplasm] + Menaquinol 8 [cytosol]
   Genes: Avin_03810 and Avin_03830 and Avin_03820 and Avin_03840

21. Cytochrome oxidase bd (menaquinol-8: 2 protons) (periplasm) (CYTBD2pp)
   2 H+ [cytosol] + 0.5 O2 [cytosol] + Menaquinol 8 [cytosol] => 2 H+ [periplasm] + H2O [cytosol] + Menaquinone 8 [cytosol]
   Genes: Avin_19890 and Avin_19880

22. Formate Dehydrogenase (menaquinone-8) (periplasm) (FDH5pp_1), EC 1.2.2.1
   2 H+ [cytosol] + Formate [periplasm] + Menaquinone 8 [cytosol] => H+ [periplasm] + Menaquinol 8 [cytosol] + CO2 [cytosol]
   Genes: Avin_03830 and Avin_03810 and Avin_03820

23. Hydrogenase (menaquinole, no proton translocation) (periplasm) (HYD4pp)
   Menaquinol 8 [cytosol] => Menaquinone 8 [cytosol] + Hydrogen [periplasm]
   Genes: Avin_50560 and Avin_50570 and Avin_50580 and Avin_50590 and Avin_50530 and Avin_50540 and Avin_50440 and Avin_50450 and Avin_50460 and Avin_50470 and Avin_50480 and Avin_50490 Closed in the default model.

24. Trimethylamine transport via diffusion (extracellular to periplasm) (TMAtex)
   Trimethylamine [extracellular space] <=> Trimethylamine [periplasm]
   Genes: Avin_09190 or Avin_16650 or Avin_22010 or Avin_26940 or Avin_27200 or Avin_33610 or Avin_41140 or Avin_50210 or Avin_50270 or Avin_51360 or Avin_10930 or Avin_51430 or Avin_51630

25. Hydrogenase (Demethylmenaquinone-8: 2 protons) (periplasm) (HYD3pp), EC 1.18.99.1
   2 H+ [cytosol] + 2-Demethylmenaquinone 8 [cytosol] + Hydrogen [cytosol] => 2 H+ [periplasm] + 2-Demethylmenaquinol 8 [cytosol]
   Genes: Avin_50580 and Avin_50570 and Avin_50590

26. Trimethylamine N-oxide reductase (demethylmenaquinol 8) (periplasm) (TMAOR2pp)
   H+ [periplasm] + Trimethylamine N-oxide [periplasm] + 2-Demethylmenaquinol 8 [cytosol] => H2O [periplasm] + Trimethylamine [periplasm] + 2-Demethylmenaquinone 8 [cytosol]
   Genes: Avin_21940

27. Hydrogenase (ubiquinone-8: 2 protons) (periplasm) (HYD1pp)
   2 H+ [cytosol] + Ubiquinone-8 [cytosol] + Hydrogen [cytosol] => 2 H+ [periplasm] + Ubiquinol-8 [cytosol]
   Genes: Avin_50580 and Avin_50570 and Avin_50590 and Avin_50560

28. H2O transport via diffusion (extracellular to periplasm) (H2Otex)
   H2O [extracellular space] <=> H2O [periplasm]
   Genes: Avin_29240 or Avin_38520 or Avin_48650 or Avin_21890 or Avin_09690 or Avin_00690 or Avin_07140

29. O2 transport via diffusion (periplasm) (O2tpp)
   O2 [periplasm] <=> O2 [cytosol]

30. NAD(P) transhydrogenase (periplasm) (THD2pp), EC 1.6.1.1
   2 H+ [periplasm] + NADP+ [cytosol] + NADH [cytosol] => 2 H+ [cytosol] + NAD+ [cytosol] + NADPH [cytosol]
   Genes: (Avin_01840 and Avin_01860) or Avin_05750

31. 1,5-Diaminopentane transport via diffusion (extracellular to periplasm) (DAPtex)
   1,5-Diaminopentane [extracellular space] <=> 1,5-Diaminopentane [periplasm]
   Genes: Avin_09190 or Avin_16650 or Avin_22010 or Avin_26940 or Avin_27200 or Avin_33610 or Avin_41140 or Avin_50210 or Avin_50270 or Avin_51360 or Avin_10930 or Avin_51430 or Avin_51630

32. (S)-Propane-1,2-diol transport via diffusion (extracellular to periplasm) (12PPDStex)
   (S)-Propane-1,2-diol [extracellular space] <=> (S)-Propane-1,2-diol [periplasm]
   Genes: Avin_09190 or Avin_16650 or Avin_22010 or Avin_26940 or Avin_27200 or Avin_33610 or Avin_41140 or Avin_50210 or Avin_50270 or Avin_51360 or Avin_10930 or Avin_51430 or Avin_51630

33. (S)-Propane-1,2-diol facilitated transport (periplasm) (12PPDStpp)
   (S)-Propane-1,2-diol [periplasm] <=> (S)-Propane-1,2-diol [cytosol]

34. S-Propane-1,2-diol facilitated transport (12PPDt)
   (S)-Propane-1,2-diol [extracellular space] <=> (S)-Propane-1,2-diol [cytosol]
   Genes: Avin_45700

35. 2-dehydro-3-deoxy-D-gluconate transport via diffusion (extracellular to periplasm) (DDGLCNtex)
   2-Dehydro-3-deoxy-D-gluconate [extracellular space] <=> 2-Dehydro-3-deoxy-D-gluconate [periplasm]
   Genes: Avin_09190 or Avin_16650 or Avin_22010 or Avin_26940 or Avin_27200 or Avin_33610 or Avin_41140 or Avin_50210 or Avin_50270 or Avin_51360 or Avin_10930 or Avin_51430 or Avin_51630

36. 2-dehydro-3-deoxy-D-gluconate transport via proton symport, reversible (periplasm) (DDGLCNt2rpp)
   H+ [periplasm] + 2-Dehydro-3-deoxy-D-gluconate [periplasm] <=> H+ [cytosol] + 2-Dehydro-3-deoxy-D-gluconate [cytosol]

37. Meso-2,6-Diaminoheptanedioate transport via diffusion (extracellular to periplasm) (26DAHtex)
   Meso-2,6-Diaminoheptanedioate [extracellular space] <=> Meso-2,6-Diaminoheptanedioate [periplasm]
   Genes: Avin_09190 or Avin_16650 or Avin_22010 or Avin_26940 or Avin_27200 or Avin_33610 or Avin_41140 or Avin_50210 or Avin_50270 or Avin_51360 or Avin_10930 or Avin_51430 or Avin_51630

38. M-diaminopimelic acid ABC transport (periplasm) (DAPabcpp)
   ATP [cytosol] + Meso-2,6-Diaminoheptanedioate [periplasm] + H2O [cytosol] => H+ [cytosol] + ADP [cytosol] + Phosphate [cytosol] + Meso-2,6-Diaminoheptanedioate [cytosol]

39. 3-hydroxycinnamic acid transport via diffusion (extracellular to periplasm) (HCINNMtex)
   3-hydroxycinnamic acid [extracellular space] <=> 3-hydroxycinnamic acid [periplasm]
   Genes: Avin_09190 or Avin_16650 or Avin_22010 or Avin_26940 or Avin_27200 or Avin_33610 or Avin_41140 or Avin_50210 or Avin_50270 or Avin_51360 or Avin_10930 or Avin_51430 or Avin_51630

40. 3-hydroxycinnamic acid transport via proton symport, reversible (periplasm) (HCINNMt2rpp)
   H+ [periplasm] + 3-hydroxycinnamic acid [periplasm] <=> H+ [cytosol] + 3-hydroxycinnamic acid [cytosol]
   Genes: Avin_14190 or Avin_15140 or Avin_17300 or Avin_42110

41. 3-(3-hydroxyphenyl)propionate transport via diffusion (extracellular to periplasm) (HPPPNtex)
   3-(3-hydroxy-phenyl)propionate [extracellular space] <=> 3-(3-hydroxy-phenyl)propionate [periplasm]
   Genes: Avin_09190 or Avin_16650 or Avin_22010 or Avin_26940 or Avin_27200 or Avin_33610 or Avin_41140 or Avin_50210 or Avin_50270 or Avin_51360 or Avin_10930 or Avin_51430 or Avin_51630

42. 3-(3-hydroxyphenyl)propionate transport via proton symport, reversible (periplasm) (HPPPNt2rpp)
   H+ [periplasm] + 3-(3-hydroxy-phenyl)propionate [periplasm] <=> H+ [cytosol] + 3-(3-hydroxy-phenyl)propionate [cytosol]
   Genes: Avin_14190 or Avin_15140 or Avin_17300 or Avin_42110

43. Acetate transport via diffusion (extracellular to periplasm) (ACtex)
   Acetate [extracellular space] <=> Acetate [periplasm]
   Genes: Avin_09190 or Avin_16650 or Avin_22010 or Avin_26940 or Avin_27200 or Avin_33610 or Avin_41140 or Avin_50210 or Avin_50270 or Avin_51360 or Avin_10930 or Avin_51430 or Avin_51630

44. Acetate reversible transport via proton symport (periplasm) (ACt2rpp)
   H+ [periplasm] + Acetate [periplasm] <=> H+ [cytosol] + Acetate [cytosol]
   Genes: Avin_25230 or Avin_35030

45. Na+/Acetate symport (periplasm) (ACt4pp)
   Sodium [periplasm] + Acetate [periplasm] => Acetate [cytosol] + Sodium [cytosol]
   Genes: Avin_25230 or Avin_35030

46. Acetaldehyde transport via diffusion (extracellular to periplasm) (ACALDtex)
   Acetaldehyde [extracellular space] <=> Acetaldehyde [periplasm]
   Genes: Avin_08700 or Avin_15120 or Avin_30580 or Avin_42130

47. Acetaldehyde reversible transport (periplasm) (ACALDtpp)
   Acetaldehyde [periplasm] <=> Acetaldehyde [cytosol]
   Genes: Avin_08700 or Avin_15120 or Avin_30580 or Avin_42130

48. N-acetylmuramate transport via diffusion (extracellular to periplasm) (ACMUMtex)
   N-Acetylmuramate [extracellular space] => N-Acetylmuramate [periplasm]
   Genes: Avin_09190 or Avin_16650 or Avin_22010 or Avin_26940 or Avin_27200 or Avin_33610 or Avin_41140 or Avin_50210 or Avin_50270 or Avin_51360 or Avin_10930 or Avin_51430 or Avin_51630

49. N-acetylmuramate transport via PEP:Pyr PTS (periplasm) (ACMUMptspp)
   Phosphoenolpyruvate [cytosol] + N-Acetylmuramate [periplasm] => N-acetylmuramate 6-phosphate [cytosol] + Pyruvate [cytosol]
   Genes: Avin_12210 and Avin_12190

50. Pyruvate reversible transport via proton symport (periplasm) (PYRt2rpp)
   Pyruvate [periplasm] + H+ [periplasm] <=> H+ [cytosol] + Pyruvate [cytosol]

51. L-tryptophan reversible transport via proton symport (periplasm) (TRPt2rpp)
   H+ [periplasm] + L-Tryptophan [periplasm] <=> H+ [cytosol] + L-Tryptophan [cytosol]

52. A. vinelandii DJ biomass objective function - core (BIOMASS_Av_DJ_core)
   0.000691 Manganese [cytosol] + 0.000223 10-Formyltetrahydrofolate [cytosol] + 0.000223 Pyridoxal 5'-phosphate [cytosol] + 0.217448 L-Threonine [cytosol] + 0.000223 Thiamine diphosphate [cytosol] + 0.000323 Nickel [cytosol] + 0.265626 L-Serine [cytosol] + 0.000223 Siroheme [cytosol] + 0.133508 CTP [cytosol] + 0.400993 L-Arginine [cytosol] + 0.001831 NAD+ [cytosol] + 0.008675 Magnesium [cytosol] + 0.267095 L-Aspartate [cytosol] + 0.102845 L-Methionine [cytosol] + 0.000223 S-Adenosyl-L-methionine [cytosol] + 0.013013 Ammonium [cytosol] + 0.000341 Zinc [cytosol] + 0.12216 L-Tyrosine [cytosol] + 0.0524199 L-Cysteine [cytosol] + 75.5522 ATP [cytosol] + 0.000223 5,6,7,8-Tetrahydrofolate [cytosol] + 0.063814 Phosphatidylethanolamine (dihexadecanoyl, n-C16:0) [periplasm] + 0.026166 DTTP [cytosol] + 0.0723933 L-Tryptophan [cytosol] + 0.140105 L-Lysine [cytosol] + 0.027017 DCTP [cytosol] + 0.144104 UTP [cytosol] + 0.195193 Potassium [cytosol] + 0.026166 DATP [cytosol] + 2.5e-05 Co2+ [cytosol] + 0.006715 Fe2+ [cytosol] + 0.000447 NADP+ [cytosol] + 0.314529 L-Glutamate [cytosol] + 0.219621 L-Isoleucine [cytosol] + 0.194867 L-Glutamine [cytosol] + 0.007808 Fe3+ [cytosol] + 5.5e-05 Undecaprenyl diphosphate [cytosol] + 0.58302 L-Alanine [cytosol] + 0.177154 L-Phenylalanine [cytosol] + 0.000223 5,10-Methylenetetrahydrofolate [cytosol] + 0.019456 KDO(2)-lipid IV(A) [extracellular space] + 70.0288 H2O [cytosol] + 0.429801 Glycine [cytosol] + 0.000709 Copper [cytosol] + 0.005205 Calcium [cytosol] + 0.005205 Chloride [cytosol] + 0.013894 Two disacharide linked murein units, pentapeptide crosslinked tetrapeptide (A2pm->D-ala) (middle of chain) [periplasm] + 0.000223 Protoheme [cytosol] + 0.000223 2-Octaprenyl-6-hydroxyphenol [cytosol] + 7e-06 Molybdate [cytosol] + 0.11675 L-Histidine [cytosol] + 0.000223 Riboflavin [cytosol] + 0.004338 Sulfate [cytosol] + 0.075214 Phosphatidylethanolamine (dihexadec-9enoyl, n-C16:1) [periplasm] + 2.6e-05 [2Fe-2S] iron-sulfur cluster [cytosol] + 0.215096 GTP [cytosol] + 2e-06 Biotin [cytosol] + 0.336898 L-Valine [cytosol] + 0.261871 L-Proline [cytosol] + 0.000576 CoA [cytosol] + 0.12657 L-Asparagine [cytosol] + 0.613525 L-Leucine [cytosol] + 0.00026 [4Fe-4S] iron-sulfur cluster [cytosol] + 0.027017 DGTP [cytosol] + 0.000223 FAD [cytosol] + 9.8e-05 Succinyl-CoA [cytosol] => 75.3772 H+ [cytosol] + 75.3772 ADP [cytosol] + 75.3732 Phosphate [cytosol] + 0.773903 Diphosphate [cytosol]

53. Alginate biomass objective function (Azotobacter) - core - with 75.37 GAM estimate (BIOMASS_Az_DJ_core_75p37M)
   0.0004837 Manganese [cytosol] + 0.0001561 10-Formyltetrahydrofolate [cytosol] + 0.0001561 Pyridoxal 5'-phosphate [cytosol] + 0.152213 L-Threonine [cytosol] + 0.0001561 Thiamine diphosphate [cytosol] + 0.0002261 Nickel [cytosol] + 0.185938 L-Serine [cytosol] + 0.0001561 Siroheme [cytosol] + 0.0934556 CTP [cytosol] + 0.280695 L-Arginine [cytosol] + 0.0012817 NAD+ [cytosol] + 0.0060725 Magnesium [cytosol] + 0.186967 L-Aspartate [cytosol] + 0.0719913 L-Methionine [cytosol] + 0.0001561 S-Adenosyl-L-methionine [cytosol] + 0.0091091 Ammonium [cytosol] + 0.0002387 Zinc [cytosol] + 0.0855118 L-Tyrosine [cytosol] + 0.0366939 L-Cysteine [cytosol] + 75.5522 ATP [cytosol] + 0.0001561 5,6,7,8-Tetrahydrofolate [cytosol] + 0.0446698 Phosphatidylethanolamine (dihexadecanoyl, n-C16:0) [periplasm] + 0.0183162 DTTP [cytosol] + 0.0506753 L-Tryptophan [cytosol] + 0.0980735 L-Lysine [cytosol] + 0.0189119 DCTP [cytosol] + 0.100873 UTP [cytosol] + 0.136635 Potassium [cytosol] + 0.0183162 DATP [cytosol] + 1.75e-05 Co2+ [cytosol] + 0.0047005 Fe2+ [cytosol] + 0.0003129 NADP+ [cytosol] + 0.22017 L-Glutamate [cytosol] + 0.153735 L-Isoleucine [cytosol] + 0.136407 L-Glutamine [cytosol] + 0.0054656 Fe3+ [cytosol] + 3.85e-05 Undecaprenyl diphosphate [cytosol] + 0.408114 L-Alanine [cytosol] + 0.124008 L-Phenylalanine [cytosol] + 0.0001561 5,10-Methylenetetrahydrofolate [cytosol] + 0.0136192 KDO(2)-lipid IV(A) [extracellular space] + 70.0288 H2O [cytosol] + 0.30086 Glycine [cytosol] + 0.0004963 Copper [cytosol] + 0.0036435 Calcium [cytosol] + 0.0036435 Chloride [cytosol] + 0.0097258 Two disacharide linked murein units, pentapeptide crosslinked tetrapeptide (A2pm->D-ala) (middle of chain) [periplasm] + 0.0001561 Protoheme [cytosol] + 0.0001561 2-Octaprenyl-6-hydroxyphenol [cytosol] + 4.9e-06 Molybdate [cytosol] + 0.0817252 L-Histidine [cytosol] + 0.0001561 Riboflavin [cytosol] + 0.0030366 Sulfate [cytosol] + 0.0526498 Phosphatidylethanolamine (dihexadec-9enoyl, n-C16:1) [periplasm] + 1.82e-05 [2Fe-2S] iron-sulfur cluster [cytosol] + 0.150567 GTP [cytosol] + 1.4e-06 Biotin [cytosol] + 0.235828 L-Valine [cytosol] + 0.18331 L-Proline [cytosol] + 0.0004032 CoA [cytosol] + 0.088599 L-Asparagine [cytosol] + 0.429467 L-Leucine [cytosol] + 0.000182 [4Fe-4S] iron-sulfur cluster [cytosol] + 0.0189119 DGTP [cytosol] + 0.0001561 FAD [cytosol] + 6.86e-05 Succinyl-CoA [cytosol] + 1.71429 Alginate [extracellular space] => 75.3772 H+ [cytosol] + 75.3772 ADP [cytosol] + 52.7613 Phosphate [cytosol] + 0.773903 Diphosphate [cytosol]

54. L-tyrosine reversible transport via proton symport (periplasm) (TYRt2rpp)
   L-Tyrosine [periplasm] + H+ [periplasm] <=> H+ [cytosol] + L-Tyrosine [cytosol]

55. L-valine transport via ABC system (periplasm) (VALabcpp)
   L-Valine [periplasm] + ATP [cytosol] + H2O [cytosol] => H+ [cytosol] + ADP [cytosol] + Phosphate [cytosol] + L-Valine [cytosol]
   Genes: Avin_19640 or (Avin_26120 and Avin_19630) or (Avin_26110 and Avin_19650) or (Avin_26140 and Avin_19620) or (Avin_26100 and Avin_19610) or Avin_26090 or Avin_43710

56. D-galactose transport via diffusion (extracellular to periplasm) (GALtex)
   D-Galactose [extracellular space] <=> D-Galactose [periplasm]
   Genes: Avin_09190 or Avin_16650 or Avin_22010 or Avin_26940 or Avin_27200 or Avin_33610 or Avin_41140 or Avin_50210 or Avin_50270 or Avin_51360 or Avin_10930 or Avin_51430 or Avin_51630

57. D-galactose transport in via proton symport (periplasm) (GALt2pp)
   H+ [periplasm] + D-Galactose [periplasm] => H+ [cytosol] + D-Galactose [cytosol]
   Genes: Avin_03600 or Avin_04150 or Avin_17660

58. D-galactose transport via ABC system (periplasm) (GALabcpp), EC 3.6.3.17
   D-Galactose [periplasm] + ATP [cytosol] + H2O [cytosol] => H+ [cytosol] + ADP [cytosol] + Phosphate [cytosol] + D-Galactose [cytosol]
   Genes: Avin_04030 or Avin_37920 or Avin_49230 or Avin_50320 or Avin_51630 or (Avin_22090 and Avin_22100 and Avin_50300 and Avin_50310)

59. D-galactarte transport via diffusion (extracellular to periplasm) (GALCTtex)
   D-Galactarate [extracellular space] <=> D-Galactarate [periplasm]
   Genes: Avin_09190 or Avin_16650 or Avin_22010 or Avin_26940 or Avin_27200 or Avin_33610 or Avin_41140 or Avin_50210 or Avin_50270 or Avin_51360 or Avin_10930 or Avin_51430 or Avin_51630

60. D-galactarte transport via proton symport, reversible (periplasm) (GALCTt2rpp)
   H+ [periplasm] + D-Galactarate [periplasm] <=> H+ [cytosol] + D-Galactarate [cytosol]
   Genes: Avin_05240 or Avin_05240

61. D-galactonate transport via diffusion (extracellular to periplasm) (GALCTNtex)
   D-Galactonate [extracellular space] <=> D-Galactonate [periplasm]
   Genes: Avin_09190 or Avin_16650 or Avin_22010 or Avin_26940 or Avin_27200 or Avin_33610 or Avin_41140 or Avin_50210 or Avin_50270 or Avin_51360 or Avin_10930 or Avin_51430 or Avin_51630

62. D-galactonate transport via proton symport (periplasm) (GALCTNt2pp)
   H+ [periplasm] + D-Galactonate [periplasm] => H+ [cytosol] + D-Galactonate [cytosol]
   Genes: Avin_05240 or Avin_51300

63. Galactitol transport via diffusion (extracellular to periplasm) (GALTtex)
   Galactitol [extracellular space] <=> Galactitol [periplasm]
   Genes: Avin_09190 or Avin_16650 or Avin_22010 or Avin_26940 or Avin_27200 or Avin_33610 or Avin_41140 or Avin_50210 or Avin_50270 or Avin_51360 or Avin_10930 or Avin_51430 or Avin_51630

64. Galactitol transport via PEP:Pyr PTS (periplasm) (GALTptspp)
   Phosphoenolpyruvate [cytosol] + Galactitol [periplasm] => Galactitol 1-phosphate [cytosol] + Pyruvate [cytosol]
   Genes: Avin_12210 and Avin_12190

65. D-galacturonate transport via diffusion (extracellular to periplasm) (GALURtex)
   D-Galacturonate [extracellular space] <=> D-Galacturonate [periplasm]
   Genes: Avin_09190 or Avin_16650 or Avin_22010 or Avin_26940 or Avin_27200 or Avin_33610 or Avin_41140 or Avin_50210 or Avin_50270 or Avin_51360 or Avin_10930 or Avin_51430 or Avin_51630

66. D-galacturonate transport via proton symport, reversible (periplasm) (GALURt2rpp)
   H+ [periplasm] + D-Galacturonate [periplasm] <=> H+ [cytosol] + D-Galacturonate [cytosol]

67. N-Acetyl-D-glucosamine transport via PEP:Pyr PTS  (periplasm) (ACGAptspp)
   Phosphoenolpyruvate [cytosol] + N-Acetyl-D-glucosamine [periplasm] => N-Acetyl-D-glucosamine 6-phosphate [cytosol] + Pyruvate [cytosol]
   Genes: Avin_12750 and Avin_12190 and Avin_12210 and Avin_12770

68. N-acetyl-D-mannosamine transport via PTS  (periplasm) (ACMANAptspp)
   Phosphoenolpyruvate [cytosol] + N-Acetyl-D-mannosamine [periplasm] => N-Acetyl-D-mannosamine 6-phosphate [cytosol] + Pyruvate [cytosol]
   Genes: Avin_12750 and Avin_12190 and Avin_12210 and Avin_12770

69. Gamma-butyrobetaine transport via diffusion (extracellular to periplasm) (GBBTNtex)
   Gamma-butyrobetaine [extracellular space] <=> Gamma-butyrobetaine [periplasm]
   Genes: Avin_09190 or Avin_16650 or Avin_22010 or Avin_26940 or Avin_27200 or Avin_33610 or Avin_41140 or Avin_50210 or Avin_50270 or Avin_51360 or Avin_10930 or Avin_51430 or Avin_51630

70. CO2 transporter via diffusion (periplasm) (CO2tpp)
   CO2 [periplasm] <=> CO2 [cytosol]

71. L-histidine transport via diffusion (extracellular to periplasm) (HIStex)
   L-Histidine [extracellular space] <=> L-Histidine [periplasm]
   Genes: Avin_09190 or Avin_16650 or Avin_22010 or Avin_26940 or Avin_27200 or Avin_33610 or Avin_41140 or Avin_50210 or Avin_50270 or Avin_51360 or Avin_10930 or Avin_51430 or Avin_51630

72. L-histidine transport via ABC system (periplasm) (HISabcpp), EC 3.6.3.21
   L-Histidine [periplasm] + ATP [cytosol] + H2O [cytosol] => H+ [cytosol] + ADP [cytosol] + Phosphate [cytosol] + L-Histidine [cytosol]
   Genes: Avin_21470

73. L-histidine reversible transport via proton symport (periplasm) (HISt2rpp)
   H+ [periplasm] + L-Histidine [periplasm] <=> H+ [cytosol] + L-Histidine [cytosol]

74. Hexanoate transport via diffusion (extracellular to periplasm) (HXAtex)
   Hexanoate (n-C6:0) [extracellular space] <=> Hexanoate (n-C6:0) [periplasm]
   Genes: Avin_09190 or Avin_16650 or Avin_22010 or Avin_26940 or Avin_27200 or Avin_33610 or Avin_41140 or Avin_50210 or Avin_50270 or Avin_51360 or Avin_10930 or Avin_51430 or Avin_51630

75. Fatty-acid-CoA ligase (hexanoate transport via vectoral Co-A coupling) (FACOAL60t2pp)
   H+ [periplasm] + ATP [cytosol] + Hexanoate (n-C6:0) [periplasm] + CoA [cytosol] => H+ [cytosol] + Diphosphate [cytosol] + Hexanoyl-CoA (n-C6:0CoA) [cytosol] + AMP [cytosol]
   Genes: Avin_30140

76. Hexanoate transport via proton symport, reversible (periplasm) (HEXt2rpp)
   H+ [periplasm] + Hexanoate (n-C6:0) [periplasm] <=> H+ [cytosol] + Hexanoate (n-C6:0) [cytosol]
   Genes: Avin_33780

77. Hypoxanthine transport via diffusion (extracellular to periplasm) (HYXNtex)
   Hypoxanthine [extracellular space] <=> Hypoxanthine [periplasm]
   Genes: Avin_09190 or Avin_16650 or Avin_22010 or Avin_26940 or Avin_27200 or Avin_33610 or Avin_41140 or Avin_50210 or Avin_50270 or Avin_51360 or Avin_10930 or Avin_51430 or Avin_51630

78. Hypoxanthine transport (periplasm) (HYXNtpp)
   Hypoxanthine [periplasm] <=> Hypoxanthine [cytosol]
   Genes: Avin_07810

79. L-idonate transport via diffusion (extracellular to periplasm) (IDONtex)
   L-Idonate [extracellular space] <=> L-Idonate [periplasm]
   Genes: Avin_09190 or Avin_16650 or Avin_22010 or Avin_26940 or Avin_27200 or Avin_33610 or Avin_41140 or Avin_50210 or Avin_50270 or Avin_51360 or Avin_10930 or Avin_51430 or Avin_51630

80. L-idonate transport via proton symport, reversible (periplasm) (IDONt2rpp), EC 3.6.3
   H+ [periplasm] + L-Idonate [periplasm] <=> H+ [cytosol] + L-Idonate [cytosol]
   Genes: Avin_22470

81. Inositol transport via diffusion (extracellular to periplasm) (INSTtex)
   Myo-Inositol [extracellular space] <=> Myo-Inositol [periplasm]
   Genes: Avin_09190 or Avin_16650 or Avin_22010 or Avin_26940 or Avin_27200 or Avin_33610 or Avin_41140 or Avin_50210 or Avin_50270 or Avin_51360 or Avin_10930 or Avin_51430 or Avin_51630

82. Na+/myo-inositol symporter (periplasm) (INOSTt4pp)
   Sodium [periplasm] + Myo-Inositol [periplasm] => Myo-Inositol [cytosol] + Sodium [cytosol]
   Genes: Avin_35230

83. Inosine transport via diffusion (extracellular to periplasm) (INStex)
   Inosine [extracellular space] <=> Inosine [periplasm]
   Genes: Avin_17440

84. Inosine transport in via proton symport (periplasm) (INSt2pp)
   H+ [periplasm] + Inosine [periplasm] => H+ [cytosol] + Inosine [cytosol]
   Genes: Avin_17440 or Avin_35500

85. Potassium transport via diffusion (extracellular to periplasm) (Ktex)
   Potassium [extracellular space] <=> Potassium [periplasm]
   Genes: Avin_09190 or Avin_16650 or Avin_22010 or Avin_26940 or Avin_27200 or Avin_33610 or Avin_41140 or Avin_50210 or Avin_50270 or Avin_51360 or Avin_10930 or Avin_51430 or Avin_51630

86. Potassium ABC transporter (periplasm) (Kabcpp), EC 3.6.3.10, 3.6.3.12
   ATP [cytosol] + H2O [cytosol] + Potassium [periplasm] => H+ [cytosol] + ADP [cytosol] + Phosphate [cytosol] + Potassium [cytosol]

87. Potassium transport out via proton antiport (periplasm) (Kt3pp)
   H+ [periplasm] + Potassium [cytosol] => H+ [cytosol] + Potassium [periplasm]
   Genes: Avin_10490

88. Cadmium (Cd+2) transport out via proton antiport (periplasm) (CD2t4pp)
   Cadmium [cytosol] + H+ [periplasm] + Potassium [periplasm] => H+ [cytosol] + Cadmium [periplasm] + Potassium [cytosol]
   Genes: (Avin_08520 and Avin_08530 and Avin_08540) or (Avin_18540 and Avin_18560 and Avin_18570) or (Avin_44050 and Avin_44060)

89. Cadmium (Cd+2) transport via diffusion (extracellular to periplasm) (CD2tex)
   Cadmium [extracellular space] <=> Cadmium [periplasm]
   Genes: Avin_09190 or Avin_16650 or Avin_22010 or Avin_26940 or Avin_27200 or Avin_33610 or Avin_41140 or Avin_50210 or Avin_50270 or Avin_51360 or Avin_10930 or Avin_51430 or Avin_51630

90. Ammonium transport out via K+ antiport (periplasm) (NH4t4pp)
   Ammonium [periplasm] + Potassium [cytosol] => Ammonium [cytosol] + Potassium [periplasm]
   Genes: Avin_47780